WFDC3 (Homo sapiens): relations recorded in Comparative Toxicogenomics Database
Gene-to-gene relations here were derived automatically, often by joining two papers through a shared chemical. They need not mean that one gene acts on the other.

WFDC3 is affected by Arsenic [PMID 32525701]; CGP 52608 [PMID 28238834]; aristolochic acid A [PMID 33212167]; benzo[a]pyrene [PMID 27901495]; cytarabine [PMID 21198554]; dioxygen [PMID 26516004]; entinostat [PMID 27188386]; ozone [PMID 35430440].
WFDC3 is in a complex with RORA.